Neuraminidase (gene NA, UniProt B4URD9, HMDBP14224)

Organism: Influenza A virus (A/Nymc X-163(Nymc X-157-St. Petersburg/8/2006)(H1N1))
EC: 3.2.1.18
Specific function: Catalyzes the removal of terminal sialic acid residues from viral and cellular glycoconjugates. Cleaves off the terminal sialic acids on the glycosylated HA during virus budding to facilitate virus release. Additionally helps virus spread through the circulation by further removing sialic acids from the cell surface. These cleavages prevent self-aggregation and ensure the efficient spread of the progeny virus from cell to cell. Otherwise, infection would be limited to one round of replication. Described as a receptor-destroying enzyme because it cleaves a terminal sialic acid from the cellular receptors. May facilitate viral invasion of the upper airways by cleaving the sialic acid moieties on the mucin of the airway epithelial cells. Likely to plays a role in the budding process through its association with lipid rafts during intracellular transport. May additionally display a raft-association independent effect on budding. Plays a role in the determination of host range restriction on replication and virulence. Sialidase activity in late endosome/lysosome traffic seems to enhance virus replication.
Domains: Neur (PF00064)

Gene Ontology
Biological process: carbohydrate metabolic process; viral budding from plasma membrane
Cellular component: host cell plasma membrane; virion membrane; integral to membrane
Molecular function: exo-alpha-(2->8)-sialidase activity; exo-alpha-(2->6)-sialidase activity; exo-alpha-(2->3)-sialidase activity; metal ion binding